FAM20A (Homo sapiens): relations recorded in Comparative Toxicogenomics Database
This database curates links between chemicals and genes. Its gene-to-gene pairs are inferred by rule, often only because both genes are linked to the same chemical, so the cited papers may not show a direct effect.

FAM20A has its expression controlled by NOG [PMID 27188386].
FAM20A is affected by 2,3,7,8-tetrachlorodibenzodioxine [PMID 20106945, 21632981, 26238291, 33387578]; 3,3',5,5'-tetrabromobisphenol A [PMID 33476716]; Aflatoxin B2 alpha [PMID 30157460]; CGP 52608 [PMID 28238834]; S-(1,2-dichlorovinyl)-L-cysteine [PMID 35811015]; aflatoxin B1 [PMID 21641981, 22100608, 27153756, 30157460]; aristolochic acid A [PMID 33212167]; benzo[a]pyrene [PMID 21569818, 22228805, 22316170, 26238291, 27901495, 32234424 and 1 more]; benzo[e]pyrene [PMID 30157460]; bis(2-ethylhexyl) phthalate [PMID 31163220]; bisphenol A [PMID 30816183, 32145629, 32528016, 33476716, 34947998]; copper(II) sulfate [PMID 19549813]; cyclosporin A [PMID 19770486, 20106945, 27989131]; dexamethasone [PMID 22733784, 25047013]; dorsomorphin [PMID 27188386]; doxorubicin [PMID 29803840]; entinostat [PMID 26272509, 27188386]; leflunomide [PMID 28988120]; levonorgestrel [PMID 19074003]; lipopolysaccharide [PMID 35811015]; methapyrilene [PMID 30157460]; methyl methanesulfonate [PMID 21527772]; nickel atom [PMID 24768652, 25583101]; paracetamol [PMID 21420995, 26690555, 29067470]; perfluorononanoic acid [PMID 32588087].
FAM20A is affected by sodium arsenite [PMID 29301061]; sunitinib [PMID 31533062]; testosterone undecanoate [PMID 19074003]; titanium dioxide [PMID 34973136]; tris(2-butoxyethyl) phosphate [PMID 29024780]; valproic acid [PMID 25979313, 29154799, 29261810]; zoledronic acid [PMID 24714768].
FAM20A is in a complex with RORA.